Curated chemical-gene interactions, Comparative Toxicogenomics Database
Organism: Rodentia

Effects on cell and tissue processes:
- the compound results in increased positive regulation of intracellular estrogen receptor signaling pathway, in Uterus (PMID 30192161)

Compound: Ethinyl Estradiol (MeSH D004997)
